KLF4, a Key Regulator of a Transitive Triplet, Acts on the TGFB Signaling Pathway and Contributes to High-Altitude Adaptation of Tibetan Pigs
KLF4, a Key Regulator of a Transitive Triplet, Acts on the TGF-β Signaling Pathway and Contributes to High-Altitude Adaptation of Tibetan Pigs. Tao Wang, et al. Front Genet. 2021;12:628192. PMC8082500, F8

Three other groups (Diqing Tibetan pig, Tibetan sheep, and yak) verification network. (A–C) The verification results of the Diqing Tibetan pig, Tibetan sheep, and yak, respectively. The peach-colored rectangle in the middle part of each subgraph represents the KLF4–EGR1–BCL6B complex, the sky blue circle represents the target gene, and the white circle represents that this gene is not included in the data set. The solid green line in the figure represents the edge we verified, and the dotted line represents the unverified edge.

Possible Homo sapiens genes, matched automatically to the figure's text: SMAD6, SMAD7, ATOH8, BCL6B, KLF4, CCN1, EGR1, KDR, EPAS1, MMP23B
Possible Mus musculus genes, matched automatically to the figure's text: Smad6, Smad7, Atoh8, Bcl6b, Klf4, Ccn1, Egr1, Kdr, Epas1
